A logical model


Species
- EMT: levels 0-1. EMT=absence of epithelial markers and presence of mesenchymal markers:known as full EMT; single cell movement  PMID:21412939, 21740232, 17344479
- SNAI1: levels 0-1. - NICD->Snai1  PMID:18427106  - Twist1->Snai1  PMID:21199805  - AKT->Snai1  transcriptional  PMID:22332917  - miR203-|Snai1  PMID:22514743  - miR34-| Snai1 PMID:22134354  - p53-|Snai1  via complex formation with mdm2  PMID:20385133  -CTNNB1 -> miR-30e -| Snai1 PMID:20372961, PMID:21633953
- AKT2: levels 0-1. - Twist induces AKT2 transcription PMID:17332325, 18281467  - knock down of Akt1 increases AKT2 PMID:19825827  - miR203 inhibits AKT2 PMID:21354697   - miR34 inhibits AKT2 PMID:23147995  - TGFbeta activates PI3K through association of its receptors with p85 subunit (PI3K) PMID:15657037  - Cdh2 can polymerise FGFR thereby activating the receptors leading to activation of AKT1 & AKT2 PMID:23975425  - P53 inhibits AKT2 through PTEN  - E-cadherin inhibits ligand binding to EGFR at high cell densities     PMID:18726070
- VIM: levels 0-1. - AKT&->VIM by phosphorylating it, thereby blocking degradation PMID:21686283	  - CTNNB1->VIM PMID:12750294	  - ZEB2-> Vim transcriptionally PMID:17719575, 23143680  - Snai2 not involved for VIM expression PMID:21199805	  - Twist1 not involved for VIM expression PMID:22006115	  - Notch =| Vimentin shown in double mutant Notch1 up APC down mutant compared to APC down mutant 22863622  - AKT2 -> vim increasing its mRNA stability / increasing efficiency of RNA translation PMID:20109457, 16365168  - p38_MAPK inhibition increased expression of vimentin PMID:21098640
- SNAI2: levels 0-1. Snai2 alone cannot induce EMT  PMID: 21199805  - Twist1->Snai2  transcriptionally  PMID:21199805	  - b-catenin->Wnt pathway->Snai2  PMID:16179074	  - NICD->Snai2  transcriptionally  PMID:17984306, 18663143  - miR200-|Snai2  PMID:22370643	  - p53-|Snai2  via mdm2  PMID:19448627	  - miR203 -| Snai2 PMID:23354685
- CTNNB1: levels 0-1. CTNNB1 stands for CTNNB1 nuclear in the model (thus activating transcription form)  - NICD->DKK-|WNT-signaling. PMID:17143565 DKK1 is methylated in colon cancer => need to be mutated (DKK1=0) when simulating colon cancer PMID: 21953410  - AKT =| CTNNB1 or AKT => CTNNB1 PMID: ??? Phosphorylation of β-Catenin in the cytosol by AKT Promotes β-Catenin Transcriptional Activity, Fang et al. PMID: 17287208 Akt1 phosphorylates  β-Catenin in the nucleus and this leads to export of  β-Catenin to the cytosol PMID:19158508  - CDH1-| WNT-signaling by forming complex with b-catenin  PMID:22007144, 20173740
- TWIST1: levels 0-1. - NICD->Twist1  transcriptionally   PMID:22581828  - CTNNB1->Twist1   transcriptionally  PMID:20182623  - Snai1->Twist1  post-transcriptionally (increased protein stability) ? PMID:21317430  - AKT => Twist1 by phosphorylation and stabilization  PMID: 20400976
- ZEB1: levels 0-1. - Snai1 and Twist1 coorperate to activate transcription of Zeb1  PMID:21317430	  - Snai2 -> Zeb1  PMID:21593765, 21593765  - b-catenin->WNT_Act->Zeb1  PMID:22080605	  - miR200-|Zeb1	  PMID:22753312, 22514743  - NICD => Zeb1 PMID: 21463919
- Apoptosis: levels 0-1. -p53 => anoikis PMID:23388179  -Akt1 =| anoikis PMID:15299029  -p63 =| anoikis via integrin beta4 PMID:16715076  -miR34 => apoptosis  (by inhibiting anti-apoptotic gene BCL2) PMID:21706478  -miR200 =| XIAP PMID:21993663  -ERK inhibits apoptosis through Bcl2, Bcl-XL and Mcl-1 PMID:23085856  -Zeb2 =| apoptosis PMID:19706487
- AKT1: levels 0-1. AKT seems to be needed for EMT  - NICD => AKT NICD activates AKT via inhibition of PTEN through HES1 expression  PMID:19609265  - CTNNB1 => AKT WNT-signaling leads to expression of HES1; HES1 inhibits PTEN transcription which inhibits AKT activation  PMID:21205878  b-catenin/TCF4 -complex->AKT1 gene expression  PMID:21720709  - TP53 =| AKT TP53 inhibits AKT through transcription of PTEN which inhibits AKT activation  PMID:18172008  miR34 =| Akt-P mir34 inhibits Akt activation PMID:22419847  TGFbeta => Akt1 through p38 MapK PMID:14576166  - Cdh2 can polymerise FGFR thereby activating the recept
- ERK: levels 0-1. - TGFbeta activates ERK PMID:22614218, 22880011  - Chd2 can activates ERK via FGFR polymerisation PMID:23975425  - AKT1 inhibits ERK signaling PMID:16365168, 16618711 Rommel et al., 1999; Zimmermann and Moelling, 1999  - NICD -> HES1 -| DUSP1/6 -| pERK PMID: 24509876
- DKK1: levels 0-1. DKK1 is able to induce apoptosis through JNK (independently of WNT pathway) PMID: 17141200  CTNNB1 => DKK1 PMID:
- NICD: levels 0-1. NICD = Notch1  Not included: WNT_Act ->Notch2  PMID:21437251	 		 - p53-|PSEN->NICD p53 down-regulates PSEN which is required for cleavage of the intracellular domain of the Notch receptor (NICD)  PMID:19609265		p  - p63->Notch  Not included in the model. It has been described that p63 can induce Notch expression, however this has only been demonstrated in developing keratinocytes and in mature keratinocytes no observation of p63 inducing Notch has been seen  PMID:19609265	 		 - CTNNB1, p63 and p73->Jag->NICD only in neighbouring cells.  Not included in the model because this model represents a
- Metastasis: levels 0-1. EMT is required  Anoikis should be avoided; also apoptosis  cell cycle inhibits metastasis: over expression of cell cycle genes is poor outcome: occurrence of metastasis PMID:15899795
- miR203: levels 0-1. - p53 activates transcription of miR203 in keratinocytes  PMID:20702634  -Snai1 inhibits expression of miR203  PMID:21159887  - Zeb1 and Zeb2 inhibit expression of miR203  PMID:22514743
- miR200: levels 0-1. - p53 activates transcription of miR200c  PMID:22332917  - p63 and p73 activate transcription of miR200 family  PMID:21917857  - Zeb1 and Zeb2 inhibit expression of miR200  PMID:22514743, 22753312  - Snai1 and Snai2 inhibit expression of miR200  PMID:22514743  -AKT2 inhibits miR200  PMID:19825827, 11866432
- CDH1: levels 0-1. - AKT1 down-regulation repressed cdh1 expression  PMID:16365168  - Snai1 inhibits Cdh1 but requires Akt2 for it  PMID:22158034  -AKT2 -> Dab2 -| Cdh1  PMID:22796940  -AKT2 require Snai1 to inhibit Cdh1 PMID:22158034  - Synergistic effect of Zeb1 & Snai2 on repression CDH1 PMID:21593765  - Zeb1 and Zeb2 are required to collaborate with Snai2 to repress CDH1  PMID:21199805  - Twist1 and Snai1 cooperation to repress cdh1 MID:22332917  Initial rule:  !((Twist1 & Snai2) | (Zeb1 & Snai2 & Zeb2) | Snai1) & !(AKT2 & Snai1)
- miR34: levels 0-1. - miR34 is a p53 target gene  PMID:17554199, 22024162  - Snai1 and Zeb1 regulate miR34 expression  PMID:22134354	  - p63 represses miR34  PMID:20090763	  -p63 inhibits migration by inhibiting formation of lamellipodia PMID:23913939, 21760596  - p73 induces gene transcription miR34  PMID:22160706	  -AKT1 inhibits miR34 PMID:19825827  -AKT2 induces mir34 PMID:19825827
- ECMicroenv: levels 0-1; fixed
- DNAdamage: levels 0-1; fixed
- Migration: levels 0-1. - AKT2 induces beta integrins -> migration  PMID:12517798  - Inhibition of AKT2 compromises migration  PMID:23165443  -AKT1 inhibits migration through NFAT inhibition  PMID:17332325, 18281467  -AKT1 inhibits migration through palladin  PMID:20471940  -ERK stimulates migration through  cofilin  PMID:24217646  -miR200 inhibits migration through targeting fibronectin1  PMID:21501518  - Enhanced ERK activation is necessary for migration induced by Akt1 down- regulation  PMID:16365168
- p73: levels 0-1. - p53 inhibit p73 expression  PMID:15254416	  - AKT1  inhibits p73 via mdm2  PMID:19609265,21093410  - Zeb1 -| p73 expression  PMID:15254416
- p53: levels 0-1. - NICD => TP53  Not included in the model because cell type dependent (keratinocytes: PMID...)  - p73 represses P53 transcription and/or by binding to p53 or by activation mdm2 expression PMID:21216303, 11245471  - Snai2 inhibits p53 expression  PMID:17344479	  - AKT1 inhibits p53 via MDM2 PMID:19609265	  - AKT2 inhibits p53 via MDMD2 PMID:19079138  -CTNNB1 => TP53 at protein level partially through inhibiting mdm2 PMID:10357817  and through p14ARF PMID:15111320  -NICD => myc => p14ARF=>p53 PMID: 22022427, 15838523  -mir34a =| sirt1 =| p53 PMID:21278451  - p38 => TP53 Activated p38 phosphoryla
- p63: levels 0-1. - Notch inhibits p63   PMID:19609265, 22041817, 22399351  - Akt inhibits p63 via mdm2  PMID:19609265, 21088494  - p53 inhibits p63 via mdm2  PMID:20399660 ,14707283  - miR203 =| p63  PMID:18311128, 18483491
- SMAD: levels 0-1
- Invasion: levels 0-1. - TGF-b induces MMP-2 and MMP-9 expresion but requires p38 MapK for this PMID:15492828, 22614218  - CTNNB1 induces transcription of MMPs see survival map  - Shown that p38 MapK induces MMP transcription (AP-1 binding sites in promoter) and TGFbeta is required PMID:24464212  - N-cadherin is required for TGFbeta induced invasion PMID:15331629
- p21: levels 0-1. p63 => p21 Murray‑Zmijewski F, Lane DP, Bourdon JC. p53/p63/p73 isoforms: an orchestra of isoforms to harmonise cell differentiation and response to stress. Cell Death Differ 2006; 13(6):962‑972.  - TP53 => CellCycleArrest p53->Apoptosis by binding of several Bcl-2 family proteins leading to changed permeability of the mitochondrial membrane  p53->apotosis by binding to pro- anti-apoptotitc BCL-2 family thereby modulating their function towards initiation of apoptosis p53->Puma and NOXA->apoptosis transcriptionally  p53 induces expression of pro-apoptotic genes  with higher levels than p63/73.
- GF: levels 0-1
- CellCycleArrest: levels 0-1. - miR34 inhibits cell cycle progression by inhibiting Cyclin D1 activity. PMID:22113133  -miR203 inhibits cell cycle by targeting CDK6 PMID:19843643  -miR200 -| CCNE2 PMID: 22183793  Only Akt1 is required for proliferation 16982699  Zeb2 =| CyclinD PMID:19706487  ERK activates proliferation  PMID:24217646  miR34 => cell cycle (E2F genes) PMID:21706478
- TGFbeta: levels 0-1. - miR203 -| smad4: transcriptional component of the TGF-b pathway PMID: 19843643  - miR200 -|Smad2 and 3 PMID: 23492772,  - CTNNB1 -> Bambi -| TGF-b PMID:14660579)
- CDH2: levels 0-1. - Twist activates transcription of CDH2 PMID:22945800  - shSnai2 has no effect on CDH2 gene expression PMID:22332917  -AKT1 down-regulation enhanced cdh2 expression PMID:16365168
- ZEB2: levels 0-1. - Snai1 -> Zeb2  expression via alternative processing of its mRNA	  PMID:18347095	  - Twist1 & Snai2 cooperate to activate transcription of Zeb2  PMID:21199805	  - miR200 -| Zeb2  PMID:22514743,22753312  - miR203-|Zeb2  PMID:22514743, 21159887  - NICD => Zeb2 PMID: 21463919

Logical rules
- EMT: level 1 if CDH2 and not CDH1; otherwise 0
   inputs: CDH1 (inhibits), CDH2 (activates)
- SNAI1: level 1 if (NICD or TWIST1) and not miR203 and not miR34 and not p53 and not CTNNB1; otherwise 0
   inputs: CTNNB1 (inhibits), TWIST1 (activates), NICD (activates), miR203 (inhibits), miR34 (inhibits), p53 (inhibits)
- AKT2: level 1 if TWIST1 and (TGFbeta or GF or CDH2 or NICD) and not (miR203 or miR34 or p53); otherwise 0
   inputs: TWIST1 (activates), NICD (activates), miR203 (inhibits), miR34 (inhibits), p53 (inhibits), GF (activates), TGFbeta (activates), CDH2 (activates)
- VIM: level 1 if CTNNB1 or ZEB2; otherwise 0
   inputs: CTNNB1 (activates), ZEB2 (activates)
- SNAI2: level 1 if (TWIST1 or CTNNB1 or NICD) and not miR200 and not p53 and not miR203; otherwise 0
   inputs: CTNNB1 (activates), TWIST1 (activates), NICD (activates), miR203 (inhibits), miR200 (inhibits), p53 (inhibits)
- CTNNB1: level 1 if not DKK1 and not p53 and not AKT1 and not miR34 and not miR200 and not CDH1 and not CDH2 and not p63; otherwise 0
   inputs: AKT1 (inhibits), DKK1 (inhibits), miR200 (inhibits), CDH1 (inhibits), miR34 (inhibits), p53 (inhibits), p63 (inhibits), CDH2 (inhibits)
- TWIST1: level 1 if CTNNB1 or NICD or SNAI1; otherwise 0
   inputs: SNAI1 (activates), CTNNB1 (activates), NICD (activates)
- ZEB1: level 1 if ((TWIST1 and SNAI1) or CTNNB1 or SNAI2 or NICD) and not miR200; otherwise 0
   inputs: SNAI1 (activates), SNAI2 (activates), CTNNB1 (activates), TWIST1 (activates), NICD (activates), miR200 (inhibits)
- Apoptosis: level 1 if (p53 or p63 or p73 or miR200 or miR34) and not ZEB2 and not AKT1 and not ERK; otherwise 0
   inputs: AKT1 (inhibits), ERK (inhibits), miR200 (activates), miR34 (activates), p73 (activates), p53 (activates), p63 (activates), ZEB2 (inhibits)
- AKT1: level 1 if CTNNB1 and (NICD or TGFbeta or GF or CDH2) and not p53 and not miR34 and not CDH1; otherwise 0
   inputs: CTNNB1 (activates), NICD (activates), CDH1 (inhibits), miR34 (inhibits), p53 (inhibits), GF (activates), TGFbeta (activates), CDH2 (activates)
- ERK: level 1 if (SMAD or CDH2 or GF or NICD) and not AKT1; otherwise 0
   inputs: AKT1 (inhibits), NICD (activates), SMAD (activates), GF (activates), CDH2 (activates)
- DKK1: level 1 if CTNNB1 or NICD; otherwise 0
   inputs: CTNNB1 (activates), NICD (activates)
- NICD: level 1 if not p53 and not p63 and not p73 and not miR200 and not miR34 and ECMicroenv; otherwise 0
   inputs: miR200 (inhibits), miR34 (inhibits), ECMicroenv (activates), p73 (inhibits), p53 (inhibits), p63 (inhibits)
- Metastasis: level 1 if Migration; otherwise 0
   inputs: Migration (activates)
- miR203: level 1 if p53 and not (SNAI1 or ZEB1 or ZEB2); otherwise 0
   inputs: SNAI1 (inhibits), ZEB1 (inhibits), p53 (activates), ZEB2 (inhibits)
- miR200: level 1 if (p63 or p53 or p73) and not (AKT2 or SNAI1 or SNAI2 or ZEB1 or ZEB2); otherwise 0
   inputs: SNAI1 (inhibits), AKT2 (inhibits), SNAI2 (inhibits), ZEB1 (inhibits), p73 (activates), p53 (activates), p63 (activates), ZEB2 (inhibits)
- CDH1: level 1 if not TWIST1 and not SNAI2 and not ZEB1 and not ZEB2 and not SNAI1 and not AKT2; otherwise 0
   inputs: SNAI1 (inhibits), AKT2 (inhibits), SNAI2 (inhibits), TWIST1 (inhibits), ZEB1 (inhibits), ZEB2 (inhibits)
- miR34: level 1 if not (SNAI1 or ZEB1 or ZEB2) and (p53 or p73) and AKT2 and not p63 and not AKT1; otherwise 0
   inputs: SNAI1 (inhibits), AKT2 (activates), ZEB1 (inhibits), AKT1 (inhibits), p73 (activates), p53 (activates), p63 (inhibits), ZEB2 (inhibits)
- Migration: level 1 if VIM and AKT2 and ERK and not miR200 and not AKT1 and EMT and Invasion and not p63; otherwise 0
   inputs: EMT (activates), AKT2 (activates), VIM (activates), AKT1 (inhibits), ERK (activates), miR200 (inhibits), p63 (inhibits), Invasion (activates)
- p73: level 1 if DNAdamage and not p53 and not ZEB1 and not AKT1 and not AKT2; otherwise 0
   inputs: AKT2 (inhibits), ZEB1 (inhibits), AKT1 (inhibits), DNAdamage (activates), p53 (inhibits)
- p53: level 1 if (DNAdamage or CTNNB1 or NICD or miR34) and not SNAI2 and not p73 and not AKT1 and not AKT2; otherwise 0
   inputs: AKT2 (inhibits), SNAI2 (inhibits), CTNNB1 (activates), AKT1 (inhibits), NICD (activates), miR34 (activates), DNAdamage (activates), p73 (inhibits)
- p63: level 1 if DNAdamage and not NICD and not AKT1 and not AKT2 and not p53 and not miR203; otherwise 0
   inputs: AKT2 (inhibits), AKT1 (inhibits), NICD (inhibits), miR203 (inhibits), DNAdamage (activates), p53 (inhibits)
- SMAD: level 1 if TGFbeta and not miR200 and not miR203; otherwise 0
   inputs: miR203 (inhibits), miR200 (inhibits), TGFbeta (activates)
- Invasion: level 1 if (SMAD and CDH2) or CTNNB1; otherwise 0
   inputs: CTNNB1 (activates), SMAD (activates), CDH2 (activates)
- p21: level 1 if ((SMAD and NICD) or p63 or p53 or p73 or AKT2) and not (AKT1 or ERK); otherwise 0
   inputs: AKT2 (activates), AKT1 (inhibits), ERK (inhibits), NICD (activates), p73 (activates), p53 (activates), p63 (activates), SMAD (activates)
- GF: level 1 if not CDH1 and (GF or CDH2); otherwise 0
   inputs: CDH1 (inhibits), GF (activates), CDH2 (activates)
- CellCycleArrest: level 1 if (miR203 or miR200 or miR34 or ZEB2 or p21) and not AKT1; otherwise 0
   inputs: AKT1 (inhibits), miR203 (activates), miR200 (activates), miR34 (activates), p21 (activates), ZEB2 (activates)
- TGFbeta: level 1 if (ECMicroenv or NICD) and not CTNNB1; otherwise 0
   inputs: CTNNB1 (inhibits), NICD (activates), ECMicroenv (activates)
- CDH2: level 1 if TWIST1; otherwise 0
   inputs: TWIST1 (activates)
- ZEB2: level 1 if (SNAI1 or (SNAI2 and TWIST1) or NICD) and not miR200 and not miR203; otherwise 0
   inputs: SNAI1 (activates), SNAI2 (activates), TWIST1 (activates), NICD (activates), miR203 (inhibits), miR200 (inhibits)

This is This_is_the_one (GINsim logical model, repository thenlevy/pyMaBoSS).